Curated chemical-gene interactions, Comparative Toxicogenomics Database
Organism: Rattus norvegicus

Effects on cell and tissue processes:
- the compound inhibits the reaction [Oxidopamine results in increased cell death], in Dopaminergic Neurons (PMID 22041943)
- the compound inhibits the reaction [Rotenone affects locomotion involved in locomotory behavior] (PMID 22041943)

Compound: UCP0054278 (MeSH C540764)
